2,4,5-trichlorophenoxyacetate degradation

Source: MetaCyc pathway diagram

Processes:
1. 2,5-dichloro-p-quinol + O2 + FADH2 => chloride + FAD + 5-chlorohydroxyquinone + 3 H+ + H2O
   catalysed by: TftD
2. FADH2 + 5-chlorohydroxyquinone => FAD + 5-chlorohydroxyquinol
3. 5-chlorohydroxyquinol => chloride + 2 H+ + 2-hydroxy-1,4-benzoquinone
   catalysed by: TftG
4. O2 + hydroxyquinol => 2-maleylacetate + 2 H+
   catalysed by: TsdC; cg1311; cg3385; TftH; NpcC; PnpC; GraB; 1,2,4-trihydroxybenzene 1,2-dioxygenase (inhibited by Ag+, Mg2+, azide, o-phenanthroline, 2,2'-dipyridyl, EDTA, Hg2+)
5. 2 H+ + NADH + 2-hydroxy-1,4-benzoquinone => NAD+ + hydroxyquinol
   catalysed by: benzoquinone reductase (inhibited by Hg2+, tiron, p-chloromercuribenzoate, 5,5'-dithio-bis-2-nitrobenzoate, Zn2+); hydroxybenzoquinone reductase; PnpB
6. 2-maleylacetate + H+ + NAD(P)H => NAD(P)+ + 3-oxoadipate
   catalysed by: LinF; PcpE; MacA; ClcE; TcpD; TcbF; PnpE; maleylacetate reductase; TftE; maleylacetate reductase 1
7. NADH + O2 + 2,4,5-trichloro-phenoxyacetate => H2O + 2,4,5-trichlorophenol + NAD+ + glyoxylate
   catalysed by: 2,4,5-trichlorophenoxyacetate hydroxylase (2,4,5-trichlorophenoxyacetate hydroxylase reductase component large subunit, TftB, 2,4,5-trichlorophenoxyacetate hydroxylase reductase component small subunit, TftA)
8. 2,4,5-trichlorophenol + FADH2 + O2 => H2O + chloride + 2,5-dichloro-p-quinone + FAD + H+
   catalysed by: TftD
9. FAD + 2,5-dichloro-p-quinol + H+ => 2,5-dichloro-p-quinone + FADH2

Identifier: PWY-6200
